Positive regulation of lipid biosynthetic process enabled by nkx1.2la Drer
GO-CAM causal activity model. Organism: Danio rerio.
Gene products: nkx1-2a

Activities:
1. activity of nkx1-2a [PMID 38798028]
   is causally upstream of or within positive regulation of lipid biosynthetic process [PMID 38798028]